Organism: Saccharomyces cerevisiae S288C

Components:
- INA22 (Inner membrane assembly complex subunit 22, UniProt P40576)
- INA17 (Inner membrane assembly complex subunit 17, UniProt Q02888)

Evidence: physical interaction evidence used in manual assertion (ECO:0000353); intact:EBI-9978375
References: PMID 24942160

Complex: INAC inner membrane assembly complex
Complex Portal accession: CPX-3279
Also called: Mitochondrial inner membrane assembly complex

Inner membrane assembly complex (INAC) promotes the biogenesis of mitochondrial F1Fo-ATP synthase by facilitating assembly of the peripheral stalk. Loss of INAC function causes dissociation of the F1-domain from the membrane-integral Fo-portion.

Gene Ontology: mitochondrial inner membrane (GO:0005743); mitochondrial inner membrane assembly complex (GO:1990677); mitochondrial proton-transporting ATP synthase complex assembly (GO:0033615)